CDP-ascarylose (cpd17472) in ModelSEED biochemistry

formula C15H23N3O14P2, charge -2; SMILES C[C@@H]1O[C@H](OP(=O)([O-])OP(=O)([O-])OC[C@H]2O[C@@H](n3ccc(N)nc3=O)[C@H](O)[C@@H]2O)[C@H](O)C[C@H]1O; InChIKey JHEDABDMLBOYRG-FQTMVLHBSA-L

Synonyms: CDP-glucose_4%2C6-dehydratase

KEGG C17327; MetaCyc CPD-9701

Formed in:
- NADH + H+ + CDP-4-dehydro-3,6-dideoxy-D-glucose epimer <=> NAD + CDP-ascarylose (rxn14262, EC 1.1.1.-)
- NADPH + H+ + CDP-4-dehydro-3,6-dideoxy-D-glucose epimer <=> NADP + CDP-ascarylose (rxn14378, EC 1.1.1.-)
- H+ + CDP-4-dehydro-3,6-dideoxy-D-glucose epimer + NADH-P-OR-NOP <=> CDP-ascarylose + NAD-P-OR-NOP (rxn25405, EC 1.1.1.M47)